Organism: Homo sapiens
Source: CollecTRI2
Regulator class: other regulator or complex
Content: signed links from curated resources and from text mining of abstracts (ExTRI2); counts in brackets are statements of an increase or a decrease

Activated targets (7):
- CXCL2 (C-X-C motif chemokine ligand 2): GOA
- TNF (tumor necrosis factor): GOA
- CCL5 (C-C motif chemokine ligand 5): GOA
- IL1B (interleukin 1 beta): GOA
- CXCL1 (C-X-C motif chemokine ligand 1): GOA
- IL6 (interleukin 6): GOA
- LGALS9 (galectin 9): GOA

Regulator: TLR4 (toll like receptor 4)
